Organism: Rubrobacter xylanophilus (strain DSM 9941 / JCM 11954 / NBRC 16129 / PRD-1)

Sub-pathway: N-formimidoyl-L-glutamate from L-histidine
Step 2 of 3: Urocanate hydratase, gene hutU (Rxyl_0583), UniProt Q1AYH3, EC 4.2.1.49
  4-imidazolone-5-propanoate = trans-urocanate + H2O [RHEA:13101]
  Cofactors: NAD(+)
  Location: Cytoplasm
  Evidence for the pathway: by sequence model
Step 3 of 3: Imidazolonepropionase, gene hutI (Rxyl_0585), UniProt Q1AYH1, EC 3.5.2.7
  4-imidazolone-5-propanoate + H2O = N-formimidoyl-L-glutamate [RHEA:23660]
  Cofactors: Zn(2+), Fe(3+)
  Location: Cytoplasm
  Function: Catalyzes the hydrolytic cleavage of the carbon-nitrogen bond in imidazolone-5-propanoate to yield N-formimidoyl-L-glutamate. It is the third step in the universal histidine degradation pathway.
  Evidence for the pathway: by sequence model

Pathway: L-histidine degradation into L-glutamate (amino-acid degradation) in Rubrobacter xylanophilus (strain DSM 9941 / JCM 11954 / NBRC 16129 / PRD-1).
